fenazaquin
Mus musculus, Comparative Toxicogenomics Database, MeSH C087876

Interactions in context:
- PARK7 mutant form results in increased susceptibility to fenazaquin (PMID 21219333)
